MNXR196657: reaction in the MetaNetX namespace

Reaction: 3,5-Dehydroshikimate (MNXM1364787) = H(+) (MNXM1) + 3,4,5-trihydroxybenzoate (MNXM670)
Mass and charge balanced.
Compounds:
- 3,5-Dehydroshikimate (MNXM1364787; keggC:C22438), C7H6O5, charge 0, SMILES O=C(O)C1=CC(=O)[C@@H](O)C(=O)C1
- H(+) (MNXM1; mnx:PROTON), H, charge 1, SMILES [H+]
- 3,4,5-trihydroxybenzoate (MNXM670; chebi:16918), C7H5O5, charge -1, SMILES O=C([O-])C1=CC(O)=C(O)C(O)=C1

The same reaction in each source database:
- KEGG R12886: 3,5-Dehydroshikimate <=> Gallate
- MetaCyc RXN-12132: 3,5-didehydroshikimate => gallate
